Category: Tracheobronchial cells
Organism: Homo sapiens
Source: Exocarta, tissue

Members (47):
- ACTB, ALDH3B1, ANXA1, ANXA2, BASP1, CALM1, CALM2, CALM3, CAPS, CD59, CD63, CFL1, CHST1, CIB1, CLIC1, EPS8L2, EZR, GAPDH, GDI2, GNB2, GPRC5C, GSTP1, HSPA1A, HSPA1B, MIF, MSN, MUC1, MUC16, MUC4, MYL6, NHERF1, PKM, PPIA, PROM1, RDX, SERPINB3, SLC34A2, SLC6A14, STOM, TAGLN2, TKT, TSG101, TSPAN1, TUBA1C, UBB, UBC, YWHAZ